Pathway figure: Pathogenic Features of Severe Acute Respiratory Syndrome Coronavirus 2 (SARS-CoV-2): Possible Mechanisms for Immune Evasion?
Paper: The Pathogenic Features of Severe Acute Respiratory Syndrome Coronavirus 2 (SARS-CoV-2): Possible Mechanisms for Immune Evasion?. Zhihui Wang, et al. Front Immunol. 2021;12:693579. PMC8317057, F4
Text mining of the figure suggests these Homo sapiens genes: IRF3, TLR3, MYD88, TRIM25, ICAM1, CCL2, STAT3, TYK2, JAK2, CCND1, NUP98, STAT2, AR, SP1

Caption: SARS-like CoVs including SARS-CoV, MERS-CoV and SARS-CoV-2 inhibit host IFN signalling pathway. Proteins of SARS-CoV are in green, proteins of MERS-CoV in violet and proteins of SARS-CoV-2 in blue. The IFN upstream pathways are in the left side of the figure and the IFN downstream pathways are in the right side. The pattern diagram of SARS-CoV-2 is credited by Maria Voigt/RCSB PDB.
